Organism: Homo sapiens

Components:
MICU3 (Calcium uptake protein 3, mitochondrial, UniProt Q86XE3)
MCU (Calcium uniporter protein, mitochondrial, UniProt Q8NE86), 4 copies
MICU1 (Calcium uptake protein 1, mitochondrial, UniProt Q9BPX6)
SMDT1 (Essential MCU regulator, mitochondrial, UniProt Q9H4I9)

PDB structures: 6O5B, 6o58
EMDB maps: EMD-0625, EMD-0626
hu.MAP: huMAP3_00882.1
Evidence: biological system reconstruction evidence based on paralogy evidence used in manual assertion (ECO:0005546)
References: PMID 32315830, PMID 31862210

Complex: Mitochondrial calcium uniporter complex, MICU1-MICU3 variant
Complex Portal accession: CPX-5965
Also called: Mitochondrial calcium uniplex complex; mtCU complex; MCU complex

Highly selective, inward-rectifying Ca2+ channel located on the inner mitochondrial membrane. The uniporter is quiescent in resting cellular conditions and becomes activated only when local Ca2+ levels rise above approximately 1 microM with the MCU tetramer forming a calcium-conducting pore. Ca2+ uptake is driven by the large negative inner mitochondrial membrane potential generated by proton pumping into the intermembrane space by the electron transport chain. The stoichiometric ratio of MICU1/MCU/SMDT1 can vary between tissues, resulting in a tissue-specific activity profile that matches metabolic requirements. Neuron-specific MICU3 lowers the threshold of Ca2+-driven MCU activation enabling axonal mitochondria to respond to small elevations in cytoplasmic Ca2+ levels.

Properties: MCU tetramerizes to form a Ca2+-conducting pore with SMTD1 subunits attached to its periphery around a central approximate fourfold symmetry axis. EF-hand motif containing proteins MICU1 and MICU3 heterodimerize and bind Ca2+. They inhibit channel activity at low Ca2+ concentrations and act as gatekeepers by sensing elevations in cytosolic Ca2+ levels and increase opening. MICU1 forms an extensive interacting surface with MCU to seal the pore’s intermembrane space entrance, while MICU3 binds to MICU1 from the side without contacting MCU. MICU1 shuts the uniporter in resting conditions by using a five-residue lysine/arginine ring to cover the aspartate ring at the MCU pore entrance. Upon Ca2+ elevation, Ca2+ binds to the MICU1-MICU3 heterodimer cooperatively, inducing conformational changes that weaken MCU-MICU1 interactions. MICU3 Ca+ affinity differs from MICU1 enabling the subunit to tune the cytoplasmic Ca2+ threshold that triggers relief of MICU1-mediated gatekeeping. The MICU1-MICU3 heterodimer then moves away from the pore, leading to Ca2+ activation of the uniporter. The presence of 2-4 SMTD1 subunits are essential for function and may tether MICU1-MICU3 dimers to the complex to ensure that gatekeeping is re-established quickly enough to ensure that channel activity ceases at the proper cytoplasmic Ca2+ concentration threshold after uptake has occurred. The uniporter can dimerize which is not required for function but may effect its subcellular location.

Gene Ontology: mitochondrial inner membrane (GO:0005743); uniporter activity (GO:0015292); calcium import into the mitochondrion (GO:0036444); uniplex complex (GO:1990246); mitochondrial calcium ion homeostasis (GO:0051560); calcium ion binding (GO:0005509)